Regulated entity: alpha-D-glucose 6-phosphate(2-)
Type: small molecule
Organism: Homo sapiens
Identifier: CHEBI:58225

Curated causal relations that act on it:
GCK (Hexokinase-4) up-regulates the quantity of alpha-D-glucose 6-phosphate(2-) (small molecule) by chemical modification.
  Evidence (PMID 16051738; Homo sapiens): Hexokinase catalyzes the phosphorylation of glucose to G6P, using ATP as a phosphoryl donor.

HK1 (Hexokinase-1) up-regulates the quantity of alpha-D-glucose 6-phosphate(2-) (small molecule) by chemical modification.
  Evidence (PMID 16051738; Homo sapiens): Hexokinase catalyzes the phosphorylation of glucose to G6P, using ATP as a phosphoryl donor.

HK2 (Hexokinase-2) up-regulates the quantity of alpha-D-glucose 6-phosphate(2-) (small molecule) by chemical modification.
  Evidence (PMID 16051738; Homo sapiens): Hexokinase catalyzes the phosphorylation of glucose to G6P, using ATP as a phosphoryl donor.

HK3 (Hexokinase-3) up-regulates the quantity of alpha-D-glucose 6-phosphate(2-) (small molecule) by chemical modification.
  Evidence (PMID 16051738; Homo sapiens): Hexokinase catalyzes the phosphorylation of glucose to G6P, using ATP as a phosphoryl donor.

Hexokinase (protein family: HK1, GCK, HK2, HK3) up-regulates the quantity of alpha-D-glucose 6-phosphate(2-) (small molecule) by chemical modification.
  Evidence (PMID 16051738; Homo sapiens): Hexokinase catalyzes the phosphorylation of glucose to G6P, using ATP as a phosphoryl donor.

PGM1 (Phosphoglucomutase-1) up-regulates the quantity of alpha-D-glucose 6-phosphate(2-) (small molecule) by chemical modification.
  Evidence (PMID 32898648; Homo sapiens): Human PGM1 deficiency is an inborn error of metabolism (OMIM: 614921), affecting cellular glucose homeostasis, the storage of glucose as glycogen, and the N-glycosylation of proteins. Like other PGM enzymes, the human protein catalyzes the Mg2+-dependent interconversion of glucose 1-phosphate (G1P) and glucose 6-phosphate (G6P).

PGM2 (Phosphopentomutase) up-regulates the quantity of alpha-D-glucose 6-phosphate(2-) (small molecule) by chemical modification.
  Evidence (PMID 32898648; Homo sapiens): Human PGM1 deficiency is an inborn error of metabolism (OMIM: 614921), affecting cellular glucose homeostasis, the storage of glucose as glycogen, and the N-glycosylation of proteins. Like other PGM enzymes, the human protein catalyzes the Mg2+-dependent interconversion of glucose 1-phosphate (G1P) and glucose 6-phosphate (G6P).

alpha-D-glucose 1-phosphate(2-) (small molecule) up-regulates the quantity of alpha-D-glucose 6-phosphate(2-) (small molecule) as its precursor.
  Evidence (PMID 32898648; Homo sapiens): Human PGM1 deficiency is an inborn error of metabolism (OMIM: 614921), affecting cellular glucose homeostasis, the storage of glucose as glycogen, and the N-glycosylation of proteins. Like other PGM enzymes, the human protein catalyzes the Mg2+-dependent interconversion of glucose 1-phosphate (G1P) and glucose 6-phosphate (G6P).

α-D-glucose (small molecule) up-regulates the quantity of alpha-D-glucose 6-phosphate(2-) (small molecule) as its precursor.
  Evidence (PMID 16051738; Homo sapiens): Hexokinase catalyzes the phosphorylation of glucose to G6P, using ATP as a phosphoryl donor.

G6P (protein family: G6PC1, G6PC3, G6PC2) down-regulates the quantity of alpha-D-glucose 6-phosphate(2-) (small molecule) by chemical modification.
  Evidence (PMID 12093795; Homo sapiens): Glucose-6-phosphatase (G6Pase), a key enzyme in glucose homeostasis, is anchored to the endoplasmic reticulum by nine transmembrane helices. The amino acids comprising the catalytic center of G6Pase include Lys(76), Arg(83), His(119), Arg(170), and His(176). During catalysis, a His residue in G6Pase becomes phosphorylated generating an enzyme-phosphate intermediate. Glucose-6-phosphatase (G6Pase,1 EC 3.1.3.9), a key enzyme in glucose homeostasis, catalyzes the hydrolysis of glucose 6-phosphate (G6P) to glucose and phosphate, the terminal steps in gluconeogenesis and glycogenolysis

G6PC1 (Glucose-6-phosphatase catalytic subunit 1) down-regulates the quantity of alpha-D-glucose 6-phosphate(2-) (small molecule) by chemical modification.
  Evidence (PMID 12093795; Homo sapiens): Glucose-6-phosphatase (G6Pase), a key enzyme in glucose homeostasis, is anchored to the endoplasmic reticulum by nine transmembrane helices. The amino acids comprising the catalytic center of G6Pase include Lys(76), Arg(83), His(119), Arg(170), and His(176). During catalysis, a His residue in G6Pase becomes phosphorylated generating an enzyme-phosphate intermediate. Glucose-6-phosphatase (G6Pase,1 EC 3.1.3.9), a key enzyme in glucose homeostasis, catalyzes the hydrolysis of glucose 6-phosphate (G6P) to glucose and phosphate, the terminal steps in gluconeogenesis and glycogenolysis

G6PC2 (Glucose-6-phosphatase 2) down-regulates the quantity of alpha-D-glucose 6-phosphate(2-) (small molecule) by chemical modification.
  Evidence (PMID 12093795; Homo sapiens): Glucose-6-phosphatase (G6Pase), a key enzyme in glucose homeostasis, is anchored to the endoplasmic reticulum by nine transmembrane helices. The amino acids comprising the catalytic center of G6Pase include Lys(76), Arg(83), His(119), Arg(170), and His(176). During catalysis, a His residue in G6Pase becomes phosphorylated generating an enzyme-phosphate intermediate. Glucose-6-phosphatase (G6Pase,1 EC 3.1.3.9), a key enzyme in glucose homeostasis, catalyzes the hydrolysis of glucose 6-phosphate (G6P) to glucose and phosphate, the terminal steps in gluconeogenesis and glycogenolysis

G6PC3 (Glucose-6-phosphatase 3) down-regulates the quantity of alpha-D-glucose 6-phosphate(2-) (small molecule) by chemical modification.
  Evidence (PMID 12093795; Homo sapiens): Glucose-6-phosphatase (G6Pase), a key enzyme in glucose homeostasis, is anchored to the endoplasmic reticulum by nine transmembrane helices. The amino acids comprising the catalytic center of G6Pase include Lys(76), Arg(83), His(119), Arg(170), and His(176). During catalysis, a His residue in G6Pase becomes phosphorylated generating an enzyme-phosphate intermediate. Glucose-6-phosphatase (G6Pase,1 EC 3.1.3.9), a key enzyme in glucose homeostasis, catalyzes the hydrolysis of glucose 6-phosphate (G6P) to glucose and phosphate, the terminal steps in gluconeogenesis and glycogenolysis

G6PD (Glucose-6-phosphate 1-dehydrogenase) down-regulates the quantity of alpha-D-glucose 6-phosphate(2-) (small molecule) by chemical modification.
  Evidence (PMID 24769394; Homo sapiens): G6PD catalyzes the oxidation of glucose-6-phosphate to 6-phosphogluconate and concomitantly reduces NADP+ to NADPH, which is the rate-limiting and primary control step of the NADPH-generating portion in the PPP. Thus, G6PD acts as a guardian of cellular redox potential during oxidative stress

GPI (Glucose-6-phosphate isomerase) down-regulates the quantity of alpha-D-glucose 6-phosphate(2-) (small molecule) by chemical modification.
  Evidence (PMID 16051738; Homo sapiens): Glucose 6-phosphate isomerase (GPI) catalyzes the interconversion of G6P into fructose-6-phosphate (F6P) in the second step of the Embden-Meyerhof pathway (Figure 1). As a result of this reversible reaction, products of the hexose-monophosphate shunt can be recycled to G6P.

Lactose synthase complex (complex: B4GALT1, LALBA) down-regulates the quantity of alpha-D-glucose 6-phosphate(2-) (small molecule) by chemical modification.
  Evidence (PMID 34125364; Homo sapiens): The lactose synthase complex is formed by B4GALT1 and LALBA in the Golgi, which then joins glucose and UDP-galactose to form lactose while the UMP moiety is recycled.

PGM1 (Phosphoglucomutase-1) down-regulates the quantity of alpha-D-glucose 6-phosphate(2-) (small molecule) by chemical modification.
  Evidence (PMID 32898648; Homo sapiens): Human PGM1 deficiency is an inborn error of metabolism (OMIM: 614921), affecting cellular glucose homeostasis, the storage of glucose as glycogen, and the N-glycosylation of proteins. Like other PGM enzymes, the human protein catalyzes the Mg2+-dependent interconversion of glucose 1-phosphate (G1P) and glucose 6-phosphate (G6P).

PGM2 (Phosphopentomutase) down-regulates the quantity of alpha-D-glucose 6-phosphate(2-) (small molecule) by chemical modification.
  Evidence (PMID 32898648; Homo sapiens): Human PGM1 deficiency is an inborn error of metabolism (OMIM: 614921), affecting cellular glucose homeostasis, the storage of glucose as glycogen, and the N-glycosylation of proteins. Like other PGM enzymes, the human protein catalyzes the Mg2+-dependent interconversion of glucose 1-phosphate (G1P) and glucose 6-phosphate (G6P).